Pathway figure: Role of POR in biosynthesis of androgens in classic and alternate pathways
Paper: Pharmacogenomics of human P450 oxidoreductase. Amit V. Pandey, et al. Front Pharmacol. 2014;5:103. PMC4023047, F3
Candidate Homo sapiens genes, from OCR of the figure and alias matching: CYP17A1, POR, STAR, CYP11A1, FDXR, FDX1, SRD5A1, AKR1C2, HSD3B2, HSD17B3, HSD17B6, SRD5A2

Caption: Role of POR in biosynthesis of androgens in classic and alternate pathways. The classic pathway proceeds from transfer cholesterol to mitochondrion through steroidogenic acute regulatory protein (StAR). In the mitochondrion cholesterol is converted to pregnenolone by CYP11A1. The biosynthesis process then continues from pregnenolone to 17OHPreg and DHEA to androstenedione or androstenediol and then to testosterone in testicular Leydig cells. Testosterone (T) is converted to dihydrotesterone (DHT) in genital skin. The backdoor pathway proceeds from 17OHPreg to 17OHProg, 17OH-DHP, 17OH-Allo, androsterone, androstanediol (A'diol) and then to DHT in the testis. Abbreviations: CYP11A1, P450scc, cholesterol side-chain cleavage enzyme; StAR, steroidogenic acute regulatory protein; FDX1, Adrenodoxin; FDXR, NADPH adrenodoxin oxidoreductase; CYP17A1, P450c17, 17α-hydroxylase/17,20-lyase; HSD3B2, 3β HSD2, 3β-hydroxysteroid dehydrogenase, type 2; CYB5, cytochrome b5; POR, P450 oxidoreductase; HSD17B3, 17β HSD3, 17β-hydroxysteroid dehydrogenase, type 3; and SRD5A2, 5α-reductase, type 2. The alternative pathway has four additional enzymes: SRD5A1, 5α-reductase, type 1; AKR1C2, Aldo-keto reductase 1C2, 3αHSD3; and AKR1C4, Aldo-keto reductase 1C4, 3αHSD1, for reductive 3αHSD activity; and HSD17B6, 17β HSD6, 17β-hydroxysteroid dehydrogenase, type 6; and/or AKR1C2/4 for oxidative 3αHSD activity. Full steroid names: 17OHPreg, 17-hydroxypregnenolone; 17OHProg, 17-hydroxyprogesterone; 17OH-DHP, 17-hydroxydihydroprogesterone (5α-pregnan-3α,17α-ol-20-one); 17OH-Allo, 17-hydroxyallopregnanolone (5α-pregnan-3α,17α-diol-20-one; P'diol); A'diol, androstanediol; T, testosterone; DHT, dihydrotestosterone, DHEA, dehydroepiandrosterone.
